BioModels BIOMD0000000463: Heldt2012 - Influenza Virus Replication

Organism: Mammalia; Influenza A virus
Publication: PMID 22593159
Annotated as: GO:0019058, GO:0046718, GO:0009814, DOID:8469

Heldt2012 - Influenza Virus Replication
The model describes the life cycle of influenza A virus in a mammalian cell including the following steps: attachment of parental virions to the cell membrane, receptor-mediated endocytosis, fusion of the virus envelope with the endosomal membrane, nuclear import of vRNPs, viral transcription and replication, translation of the structural viral proteins, nuclear export of progeny vRNPs and budding of new virions. It also explicitly accounts for the stabilization of cRNA by viral polymerases and NP and the inhibition of vRNP activity by M1 protein binding. In short, the model focuses on the molecular mechanism that controls viral transcription and replication.
This model is described in the article:
Modeling the intracellular dynamics of influenza virus replication to understand the control of viral RNA synthesis.
Heldt FS, Frensing T, Reichl U.
J Virol.
Abstract:
Influenza viruses transcribe and replicate their negative-sense RNA genome inside the nucleus of host cells via three viral RNA species. In the course of an infection, these RNAs show distinct dynamics, suggesting that differential regulation takes place. To investigate this regulation in a systematic way, we developed a mathematical model of influenza virus infection at the level of a single mammalian cell. It accounts for key steps of the viral life cycle, from virus entry to progeny virion release, while focusing in particular on the molecular mechanisms that control viral transcription and replication. We therefore explicitly consider the nuclear export of viral genome copies (vRNPs) and a recent hypothesis proposing that replicative intermediates (cRNA) are stabilized by the viral polymerase complex and the nucleoprotein (NP). Together, both mechanisms allow the model to capture a variety of published data sets at an unprecedented level of detail. Our findings provide theoretical support for an early regulation of replication by cRNA stabilization. However, they also suggest that the matrix protein 1 (M1) controls viral RNA levels in the late phase of infection as part of its role during the nuclear export of viral genome copies. Moreover, simulations show an accumulation of viral proteins and RNA toward the end of infection, indicating that transport processes or budding limits virion release. Thus, our mathematical model provides an ideal platform for a systematic and quantitative evaluation of influenza virus replication and its complex regulation.
With the current parameter set, the model reproduces an infection at a multiplicity of infection (MOI) of 10. Figure 2A of the paper is reproduced here, with parameters kDegRnp and kSynP changed to zeros.
Initial conditions and parameter changes that were used to obtain specific figures in the article can be found in Table A2.
The model has the correct value for kAttLo as 4.55e-04. The value of this parameter mentioned as 4.55e-02 in Table 1 of the paper is incorrect. This is checked with the author.

Compartments: cell (size 1) GO:0005623

Species
- Bhi: symbol species_1; initial 150; CHEBI:26667. free high-affinity binding sites (sites)
- VattHi: symbol species_2; initial 0; GO:0019012; GO:0019062. virions attached to high-affinity binding sites (virions)
- Vex: symbol species_3; initial 10; GO:0019012; GO:0005576. virions in the extracellular medium (virions)
- Blo: symbol species_4; initial 1000. free low-affinity binding sites (sites)
- VattLo: symbol species_5; initial 0; GO:0019012; GO:0019062. virions attached to low-affinity binding sites (virions)
- Ven: symbol species_6; initial 0; GO:0019012; GO:0005768. virions in endosomes (virions)
- Vfus: symbol species_7; initial 0; GO:0010008; GO:0036338; GO:0039654. total amount of virions fused with endosomes (virions)
- VpCyt: symbol species_8; initial 0; GO:0030529; GO:0005737. parental vRNPs in the cytoplasm (virions)
- VpNuc: symbol species_9; initial 0; GO:0030529; GO:0005634. vRNPs in the nucleus (virions)
- Rc: symbol species_10; initial 0; GO:0001172; GO:0019022. nascent cRNA (molecules)
- P_Rdrp: symbol species_11; initial 0; GO:0031381. viral polymerase complex (molecules)
- RcRdrp: symbol species_12; initial 0; GO:0031381; GO:0019022. complex of viral polymerase and cRNA (molecules)
- P_Np: symbol species_13; initial 0; UniProt P03466 NP. NP proteins (molecules)
- P_M1: symbol species_14; initial 0; UniProt P05777 M. M1 proteins (molecules)
- VpNucM1: symbol species_15; initial 0; UniProt P05777 M; GO:0030529; GO:0005634. M1-vRNP complexes in the nucleus (virions)
- VpCytM1: symbol species_16; initial 0; UniProt P05777 M; GO:0030529; GO:0005737. M1-vRNP complexes in the cytoplasm (virions)
- Cp: symbol species_17; initial 0; GO:0030529. cRNPs (molecules)
- Rv: symbol species_18; initial 0. nascent vRNA (molecules)
- RvRdrp: symbol species_19; initial 0; GO:0019022; GO:0031381. complex of viral polymerase and vRNA (molecules)
- Rm1: symbol species_20; initial 0. mRNA of segment 1 (molecules)
- Rm2: symbol species_21; initial 0. mRNA of segment 2 (molecules)
- Rm3: symbol species_22; initial 0. mRNA of segment 3 (molecules)
- Rm4: symbol species_23; initial 0. mRNA of segment 4 (molecules)
- Rm5: symbol species_24; initial 0. mRNA of segment 5 (molecules)
- Rm6: symbol species_25; initial 0. mRNA of segment 6 (molecules)
- Rm7: symbol species_26; initial 0. unspliced mRNA of segment 7 (molecules)
- Rm8: symbol species_27; initial 0. unspliced mRNA of segment 8 (molecules)
- P_Pb1: symbol species_28; initial 0; UniProt P16511 PB1. PB1 proteins (molecules)
- P_Pb2: symbol species_29; initial 0; UniProt P03427 PB2. PB2 proteins (molecules)
- P_Pa: symbol species_30; initial 0; UniProt P15659 PA. PA proteins (molecules)
- P_Nep: symbol species_31; initial 0; UniProt P03508 NS. NEP proteins (molecules)
- P_Ha: symbol species_32; initial 0; UniProt P03437 HA. HA proteins (molecules)
- P_Na: symbol species_33; initial 0; UniProt P06820 NA. NA proteins (molecules)
- P_M2: symbol species_34; initial 0; UniProt P63231 M. M2 proteins (molecules)
- Vrel: symbol species_35; initial 0; GO:0019012. total amount of released virions (virions)
- total cRNA: symbol species_36; initial 0; fixed. total amount of cRNA in the cell considering all segments (molecules)
- total cRNA of a segment: symbol species_37; initial 0; fixed. total amount of cRNA in the cell considering an arbitrary segment (molecules)
- total vRNA: symbol species_38; initial 0; fixed. total amount of vRNA in the cell considering all segments (molecules)
- total vRNA of a segment: symbol species_39; initial 0; fixed. total amount of vRNA in the cell considering an arbitrary segments (molecules)

Reactions
1. Binding of virions to high-affinity sites: Vex + Bhi <=> VattHi
   modifiers: Vex, Bhi, VattHi
   rate = compartment_1 * (parameter_1 * species_3 * species_1 - parameter_3 * species_2)
2. Binding of virions to low-affinity sites: Vex + Blo <=> VattLo
   modifiers: Vex, Blo, VattLo
   rate = compartment_1 * (parameter_2 * species_3 * species_4 - parameter_4 * species_5)
3. Endocytosis of virions bound to high-affinity sites: VattHi => Ven + Bhi
   modifier: VattHi
   rate = compartment_1 * parameter_5 * species_2
4. Endocytosis of virions bound to low-affinity sites: VattLo => Ven + Blo
   modifier: VattLo
   rate = compartment_1 * parameter_5 * species_5
5. Fusion of virions with endosomes: Ven => Vfus + 8 VpCyt
   modifier: Ven
   rate = compartment_1 * parameter_6 * species_6
6. Degradation of virions in endosomes: Ven => (nothing)
   modifier: Ven
   rate = compartment_1 * parameter_7 * species_6
7. Nuclear import of vRNPs: VpCyt => VpNuc
   modifier: VpCyt
   rate = compartment_1 * parameter_8 * species_8
8. Synthesis of cRNA: VpNuc => VpNuc + Rc
   modifier: VpNuc
   rate = compartment_1 * parameter_11 * species_9
9. Binding of polymerase to nascent cRNA: Rc + P_Rdrp => RcRdrp
   modifiers: Rc, P_Rdrp
   rate = compartment_1 * parameter_12 * species_10 * species_11
10. Binding of NP to RdRp-cRNA complexes: RcRdrp + 71 P_Np => Cp
   modifiers: RcRdrp, P_Np
   rate = compartment_1 * function_1(parameter_13, species_12, species_13)
11. Binding of M1 to vRNPs in the nucleus: VpNuc + 8.5 P_M1 => VpNucM1
   modifiers: VpNuc, P_M1
   rate = compartment_1 * function_1(parameter_14, species_9, species_14)
12. Nuclear export of vRNPs: VpNucM1 + P_Nep => VpCytM1
   modifiers: VpNucM1, P_Nep
   rate = compartment_1 * parameter_15 * species_15 * species_31
13. Synthesis of vRNA: Cp => Cp + Rv
   modifier: Cp
   rate = compartment_1 * parameter_10 * species_17
14. Binding of polymerase to nascent vRNA: Rv + P_Rdrp => RvRdrp
   modifiers: Rv, P_Rdrp
   rate = compartment_1 * parameter_12 * species_18 * species_11
15. Binding of NP to RdRp-vRNA complexes: RvRdrp + 71 P_Np => VpNuc
   modifiers: RvRdrp, P_Np
   rate = compartment_1 * function_1(parameter_13, species_19, species_13)
16. Synthesis of mRNA of segment 1: VpNuc => VpNuc + Rm1
   modifier: VpNuc
   rate = compartment_1 * parameter_39 * species_9
17. Synthesis of mRNA of segment 2: VpNuc => VpNuc + Rm2
   modifier: VpNuc
   rate = compartment_1 * parameter_40 * species_9
18. Synthesis of mRNA of segment 3: VpNuc => VpNuc + Rm3
   modifier: VpNuc
   rate = compartment_1 * parameter_41 * species_9
19. Synthesis of mRNA of segment 4: VpNuc => VpNuc + Rm4
   modifier: VpNuc
   rate = compartment_1 * parameter_42 * species_9
20. Synthesis of mRNA of segment 5: VpNuc => VpNuc + Rm5
   modifier: VpNuc
   rate = compartment_1 * parameter_43 * species_9
21. Synthesis of mRNA of segment 6: VpNuc => VpNuc + Rm6
   modifier: VpNuc
   rate = compartment_1 * parameter_44 * species_9
22. Synthesis of mRNA of segment 7: VpNuc => VpNuc + Rm7
   modifier: VpNuc
   rate = compartment_1 * parameter_45 * species_9
23. Synthesis of mRNA of segment 8: VpNuc => VpNuc + Rm8
   modifier: VpNuc
   rate = compartment_1 * parameter_46 * species_9
24. Synthesis of PB1: Rm2 => Rm2 + P_Pb1
   modifier: Rm2
   rate = compartment_1 * parameter_16 * species_21
25. Synthesis of PB2: Rm1 => Rm1 + P_Pb2
   modifier: Rm1
   rate = compartment_1 * parameter_16 * species_20
26. Synthesis of PA: Rm3 => Rm3 + P_Pa
   modifier: Rm3
   rate = compartment_1 * parameter_16 * species_22
27. Formation of polymerases: P_Pb1 + P_Pb2 + P_Pa => P_Rdrp
   modifiers: P_Pb1, P_Pb2, P_Pa
   rate = compartment_1 * parameter_17 * species_28 * species_29 * species_30
28. Synthesis of NP: Rm5 => Rm5 + P_Np
   modifier: Rm5
   rate = compartment_1 * parameter_16 * species_24
29. Synthesis of M1: Rm7 => Rm7 + P_M1
   modifier: Rm7
   rate = compartment_1 * parameter_27 * species_26
30. Synthesis of NEP: Rm8 => Rm8 + P_Nep
   modifier: Rm8
   rate = compartment_1 * parameter_29 * species_27
31. Synthesis of HA: Rm4 => Rm4 + P_Ha
   modifier: Rm4
   rate = compartment_1 * parameter_16 * species_23
32. Synthesis of NA: Rm6 => Rm6 + P_Na
   modifier: Rm6
   rate = compartment_1 * parameter_16 * species_25
33. Synthesis of M2: Rm7 => Rm7 + P_M2
   modifier: Rm7
   rate = compartment_1 * parameter_28 * species_26
34. Virus release: 8 VpCytM1 + 37 P_Rdrp + 433 P_Np + 2932 P_M1 + 157 P_Nep + 500 P_Ha + 100 P_Na + 40 P_M2 => Vrel
   modifiers: VpCytM1, P_Rdrp, P_Ha, P_Np, P_Na, P_M1, P_M2, P_Nep
   rate = compartment_1 * function_2(parameter_18, species_16, species_11, KmB, species_32, KmC, species_13, KmD, species_33, KmE, species_14, KmF, species_34, KmG, species_31, KmH)
   with KmB = 450, KmC = 5000, KmD = 10000, KmE = 1000, KmF = 30000, KmG = 400, KmH = 1650
35. Degradation of vRNPs in the nucleus: VpNuc => (nothing)
   modifier: VpNuc
   rate = compartment_1 * parameter_20 * species_9
36. Degradation of nascent cRNA: Rc => (nothing)
   modifier: Rc
   rate = compartment_1 * parameter_19 * species_10
37. Degradation of nascent vRNA: Rv => (nothing)
   modifier: Rv
   rate = compartment_1 * parameter_19 * species_18
38. Degradation of RdRp-cRNA: RcRdrp => (nothing)
   modifier: RcRdrp
   rate = compartment_1 * parameter_22 * species_12
39. Degradation of RdRp-vRNA: RvRdrp => (nothing)
   modifier: RvRdrp
   rate = compartment_1 * parameter_22 * species_19
40. Degradation of cRNPs: Cp => (nothing)
   modifier: Cp
   rate = compartment_1 * parameter_20 * species_17
41. Degradation of M1-vRNP complexes in the nucleus: VpNucM1 => (nothing)
   modifier: VpNucM1
   rate = compartment_1 * parameter_20 * species_15
42. Degradation of M1-vRNP complexes in the cytoplasm: VpCytM1 => (nothing)
   modifier: VpCytM1
   rate = compartment_1 * parameter_20 * species_16
43. Degradation of mRNA of segment 1: Rm1 => (nothing)
   modifier: Rm1
   rate = compartment_1 * parameter_21 * species_20
44. Degradation of mRNA of segment 2: Rm2 => (nothing)
   modifier: Rm2
   rate = compartment_1 * parameter_21 * species_21
45. Degradation of mRNA of segment 3: Rm3 => (nothing)
   modifier: Rm3
   rate = compartment_1 * parameter_21 * species_22
46. Degradation of mRNA of segment 4: Rm4 => (nothing)
   modifier: Rm4
   rate = compartment_1 * parameter_21 * species_23
47. Degradation of mRNA of segment 5: Rm5 => (nothing)
   modifier: Rm5
   rate = compartment_1 * parameter_21 * species_24
48. Degradation of mRNA of segment 6: Rm6 => (nothing)
   modifier: Rm6
   rate = compartment_1 * parameter_21 * species_25
49. Degradation of mRNA of segment 7: Rm7 => (nothing)
   modifier: Rm7
   rate = compartment_1 * parameter_21 * species_26
50. Degradation of mRNA of segment 8: Rm8 => (nothing)
   modifier: Rm8
   rate = compartment_1 * parameter_21 * species_27

Rules and equations
- parameter_16 = parameter_9 / parameter_24
- parameter_3 = parameter_1 / parameter_47
- parameter_4 = parameter_2 / parameter_48
- parameter_7 = (1 - parameter_23) / parameter_23 * parameter_6
- parameter_43 = parameter_38 / parameter_34 / 8
- parameter_44 = parameter_38 / parameter_35 / 8
- parameter_27 = parameter_9 / parameter_24 * (1 - parameter_25)
- parameter_46 = parameter_38 / parameter_37 / 8
- parameter_40 = parameter_38 / parameter_31 / 8
- parameter_41 = parameter_38 / parameter_32 / 8
- parameter_39 = parameter_38 / parameter_30 / 8
- parameter_42 = parameter_38 / parameter_33 / 8
- parameter_28 = parameter_9 / parameter_24 * parameter_25
- parameter_29 = parameter_9 / parameter_24 * parameter_26
- parameter_45 = parameter_38 / parameter_36 / 8
- species_38 = 8 * (species_2 + species_5 + species_6) + species_8 + species_9 + species_18 + species_19 + species_15 + species_16
- species_36 = species_10 + species_12 + species_17
- species_39 = species_38 / 8
- species_37 = species_36 / 8

Functions
- function_2(k, substrateA, substrateB, KmB, substrateC, KmC, substrateD, KmD, substrateE, KmE, substrateF, KmF, substrateG, KmG, substrateH, KmH) = k * substrateA * substrateB * substrateC * substrateD * substrateE * substrateF * substrateG * substrateH / ((substrateB + KmB) * (substrateC + KmC) * (substrateD + KmD) * (substrateE + KmE) * (substrateF + KmF) * (substrateG + KmG) * (substrateH + KmH))
- function_1(k, substratea, substrateb) = k * substratea * substrateb

Parameters
parameter_1 (kAttHi) = 0.0809; parameter_2 (kAttLo) = 0.000455; parameter_5 (kEn) = 4.8; parameter_6 (kFus) = 3.21; parameter_8 (kImp) = 6; parameter_9 (kSynP) = 64800; parameter_10 (kSynV) = 13.86; parameter_11 (kSynC) = 1.38; parameter_12 (kBindRdrp) = 1; parameter_13 (kBindNp) = 0.000301; parameter_14 (kBindM1) = 1.39e-06; parameter_15 (kExp) = 1e-06
parameter_17 (kRdrp) = 1; parameter_18 (kRel) = 0.0037; parameter_19 (kDegR) = 36.36; parameter_20 (kDegRnp) = 0.09; parameter_21 (kDegM) = 0.33; parameter_22 (kDegRrdrp) = 4.25; parameter_23 (Ffus) = 0.51; parameter_24 (Drib) = 160; parameter_25 (Fspl7) = 0.02; parameter_26 (Fspl8) = 0.125; parameter_30 (L1) = 2320; parameter_31 (L2) = 2320
parameter_32 (L3) = 2211; parameter_33 (L4) = 1757; parameter_34 (L5) = 1540; parameter_35 (L6) = 1392; parameter_36 (L7) = 1005; parameter_37 (L8) = 868; parameter_38 (kSynM) = 250000; parameter_47 (kEqHi) = 0.0113; parameter_48 (kEqLo) = 8.33e-05